Organism: Geobacillus thermodenitrificans (strain NG80-2)

Sub-pathway: riboflavin from 2-hydroxy-3-oxobutyl phosphate and 5-amino-6-(D-ribitylamino)uracil
Step 1 of 2: 6,7-dimethyl-8-ribityllumazine synthase, gene ribH (GTNG_2222), UniProt A4IQG7, EC 2.5.1.78
  (2S)-2-hydroxy-3-oxobutyl phosphate + 5-amino-6-(D-ribitylamino)uracil = 6,7-dimethyl-8-(1-D-ribityl)lumazine + phosphate + 2 H2O + H(+) [RHEA:26152]
  Function: Catalyzes the formation of 6,7-dimethyl-8-ribityllumazine by condensation of 5-amino-6-(D-ribitylamino)uracil with 3,4-dihydroxy-2-butanone 4-phosphate. This is the penultimate step in the biosynthesis of riboflavin.
  Evidence for the pathway: by sequence model

Pathway: riboflavin biosynthesis (cofactor biosynthesis) in Geobacillus thermodenitrificans (strain NG80-2).
